A drug

Properties
- Type: Antibody-drug conjugate

Efficacy
- Antineoplastic

Targets
- EGFR
- ERBB3 (HER3)
- TOP1

This drug is Izalontamab brengitecan (USAN/INN).
KEGG drug D13053

Classification
- Target-based classification of drugs > Protein kinases > Receptor tyrosine kinases (RTK) > EGFR family > EGFR
- Target-based classification of drugs > Protein kinases > Receptor tyrosine kinases (RTK) > EGFR family > ERBB3 (HER3)
- Target-based classification of drugs > Enzymes > Isomerases (EC5) > DNA topoisomerase > TOP1

Cross-references
- CAS: 2760528-47-8
- PubChem: 505917326
